EC 1.14.19.36: sn-1 acyl-lipid omega-3 desaturase (ferredoxin)

Class: Oxidoreductases (EC 1.-.-.-) > Acting on paired donors, with incorporation or reduction of molecular oxygen. The oxygen incorporated need not be derived from O2 (EC 1.14.-.-) > With oxidation of a pair of donors resulting in the reduction of molecular oxygen to two molecules of water (EC 1.14.19.-)
Reaction catalysed:
- a 1-[(6Z,9Z,12Z)-octadectrienoyl]-2-acyl-glycerolipid + 2 reduced [2Fe-2S]-[ferredoxin] + O2 + 2 H(+) = a 1-[(6Z,9Z,12Z,15Z)-octadectetraenoyl]-2-acyl-glycerolipid + 2 oxidized [2Fe-2S]-[ferredoxin] + 2 H2O
- a 1-[(9Z,12Z)-octadecdienoyl]-2-acyl-glycerolipid + 2 reduced [2Fe-2S]-[ferredoxin] + O2 + 2 H(+) = a 1-[(9Z,12Z,15Z)-octadectrienoyl]-2-acyl-glycerolipid + 2 oxidized [2Fe-2S]-[ferredoxin] + 2 H2O
Rhea reactions: a 1-[(9Z,12Z)-octadecdienoyl]-2-acyl-glycerolipid + 2 reduced [2Fe-2S]-[ferredoxin] + O2 + 2 H(+) = a 1-[(9Z,12Z,15Z)-octadectrienoyl]-2-acyl-glycerolipid + 2 oxidized [2Fe-2S]-[ferredoxin] + 2 H2O (RHEA:46784); a 1-[(6Z,9Z,12Z)-octadectrienoyl]-2-acyl-glycerolipid + 2 reduced [2Fe-2S]-[ferredoxin] + O2 + 2 H(+) = a 1-[(6Z,9Z,12Z,15Z)-octadectetraenoyl]-2-acyl-glycerolipid + 2 oxidized [2Fe-2S]-[ferredoxin] + 2 H2O (RHEA:46788)
Comments:
- The enzyme, characterized from cyanobacteria, introduces a cis double bond at carbon 15 of linoleoyl and gamma-linolenoyl groups attached to the sn-1 position of glycerolipids.
- The enzyme is an omega desaturase, and determines the location of the double bond by counting three carbons from the methyl end of the fatty acid.
- It is non-specific with respect to the polar head group of the glycerolipid. cf. EC 1.14.19.35.
Cofactors recorded on its proteins: Fe(2+) (2)
Pathways recorded on its proteins:
- Lipid metabolism; polyunsaturated fatty acid biosynthesis (2)

Swiss-Prot proteins (2 in 2 organisms):
- Nostoc sp. (strain 36): desB (Q704F0)
- Synechocystis sp. (strain ATCC 27184 / PCC 6803 / Kazusa): desB (Q79EF1)
